Synthesis of Dihydropyrans by Silyl-Prins Cyclization of Z-Vinylsilyl Alcohols
PMC10242753
